SynGO synapse annotation of Rapsn
GO-CAM causal activity model. Organism: Mus musculus.
Rationale: Co-localizes with acetylcholine receptors (AChRs) in mouse NMJ, fluorescence imaging + fig4. Rabsyn is surface expressed, can be deleted/rescued by mutation of AChR interacting domain in myoblasts. "Altogether, these results strongly suggest that AChRs serve as a mediator for the targeting and association of rapsyn with the postsynaptic membrane at synaptic sites.". Experimental description: PMID:11087759 from Jonathan Cohen's group appears to be the source for the Rapsyn-EGFP constructs. This paper mentions the construct is based on mouse species. the cultures were also based on mouse species; "MICE, MUSCLE DENERVATION, PLASMID ELECTROPORATION, ACHR LABELING, AND NMJ IMAGING. In this study, female non-Swiss albino mice (6-10 weeks old, 20-30 g) were used."
Gene products: Rapsn

Annotated activities:
1. activity of Rapsn [PMID 27225759]
   occurs in: postsynaptic specialization membrane (part of neuromuscular junction) [PMID 27225759]